IMP Biosynthesis in Pseudomonas aeruginosa PAO1
Subsystem of Published model iMO1056, a genome-scale metabolic model of Pseudomonas aeruginosa PAO1. It holds 1 reaction and 2 genes.
The model file names no subsystems; reactions are grouped by the subsystem or pathway that their identifiers have in BiGG, VMH, KEGG or MetaCyc, so a group may be only a fragment of its pathway.

reaction | equation | compartment | EC | gene rule | PMID
AIRCr: phosphoribosylaminoimidazole carboxylase | 5-amino-1-(5-phospho-D-ribosyl)imidazole + CO2 <-> 5-amino-1-(5-phospho-D-ribosyl)imidazole-4-carboxylate + H+ | cytosol | 4.1.1.21 | purK or purE | -